2,2',4,5'-tetrachlorobiphenyl
Homo sapiens, Comparative Toxicogenomics Database, MeSH C042128

Interactions in context:
- 2,2',4,5'-tetrachlorobiphenyl inhibits the reaction [Metribolone results in increased activity of AR protein] (PMID 18324785)
